MNXR169136: reaction in the MetaNetX namespace

Reaction: a ganglioside GD1b (d18:1(4E)) + H2O = a ganglioside GM1 (d18:1(4E)) + N-acetylneuraminate
Not balanced or not checked.

The same reaction in each source database:
- Rhea 48064: a ganglioside GD1b (d18:1(4E)) + H2O = a ganglioside GM1 (d18:1(4E)) + N-acetylneuraminate
